Identification of host genes leading to West Nile virus encephalitis in mice brain using RNA-seq analysis
Identification of host genes leading to West Nile virus encephalitis in mice brain using RNA-seq analysis. Mukesh Kumar, et al. Sci Rep. 2016;6:26350. PMC4876452, Figure 6

Genes associated with TREM-1 signaling activated by (A) WNV NY99 and (B) WNV Eg101 are shown. Differentially expressed genes are highlighted in color. Color intensity indicates the degree of up-regulation (red) or down-regulation (green) relative to the mock-infected mice brains. Solid lines represent direct interactions and dashed lines indirect interactions.

Possible Homo sapiens genes, matched automatically to the figure's text: TLR10, NLRP12, TRA, NLRP6, NLRC4, LTA, MPO, NLRP2, NLRP9, NOD1, TLR4, JAK2, NOD2, NLRP10, NLRP14, NLRP4, NLRP3, IL1B, GRB2, IRAK1, CD40
